Ortholog: mitochondrial inner membrane subdomain organizer 1
KEGG ortholog K29121
Symbol: MISO1

## Genes in model organisms
- Drosophila melanogaster (fruit fly): CG30159
- Rattus norvegicus (rat): Miso1
